Organism: Methanosarcina mazei (strain ATCC BAA-159 / DSM 3647 / Goe1 / Go1 / JCM 11833 / OCM 88) (Methanosarcina frisia)

Sub-pathway: 5-aminolevulinate from L-glutamyl-tRNA(Glu)
Step 1 of 2: Glutamyl-tRNA reductase, gene hemA (MM_1741), UniProt Q8PW60, EC 1.2.1.70
  (S)-4-amino-5-oxopentanoate + tRNA(Glu) + NADP(+) = L-glutamyl-tRNA(Glu) + NADPH + H(+) [RHEA:12344]
  Evidence for the pathway: by sequence model
Step 2 of 2: Glutamate-1-semialdehyde 2,1-aminomutase, gene hemL (MM_1743), UniProt Q8PW58, EC 5.4.3.8
  (S)-4-amino-5-oxopentanoate = 5-aminolevulinate [RHEA:14265]
  Cofactors: pyridoxal 5'-phosphate
  Location: Cytoplasm
  Evidence for the pathway: by sequence model

Sub-pathway: coproporphyrinogen-III from 5-aminolevulinate
Step 2 of 4: Probable porphobilinogen deaminase, gene hemC (MM_1744), UniProt Q8PW57, EC 2.5.1.61
  4 porphobilinogen + H2O = hydroxymethylbilane + 4 NH4(+) [RHEA:13185]
  Cofactors: dipyrromethane
  Function: Tetrapolymerization of the monopyrrole PBG into the hydroxymethylbilane pre-uroporphyrinogen in several discrete steps.
  Evidence for the pathway: by sequence model

Pathway: protoporphyrin-IX biosynthesis (porphyrin-containing compound metabolism) in Methanosarcina mazei (strain ATCC BAA-159 / DSM 3647 / Goe1 / Go1 / JCM 11833 / OCM 88) (Methanosarcina frisia).
